Caption: Astaxanthin biosynthesis and negative feedback regulation by ergosterol in X. dendrorhous. Astaxanthin is biosynthesized from acetyl-CoA through the pathway consists of the mevalonate, terpene, β-carotene and astaxanthin biosynthetic pathways. Astaxanthin biosynthesis was inhibited through negative feedback regulation by ergosterol synthesized by CYP61 gene product. IPP isopentenyl-pyrophosphate, DMAPP dimethylallyl-pyrophosphate, GPP geranyl-pyrophosphate, FPP farnesyl-pyrophosphate, GGPP geranylgeranyl-pyrophosphate, HMGS HMG-CoA synthase, HmgR HMG-CoA reductase, CrtE geranylgeranyl-pyrophosphate synthase, CrtS astaxanthin synthase. IPP and DMAPP are the isoprenoid building blocks and prenyltransferases generate GPP, FPP and GGPP, the common precursors of monoterpenoids (C10), sesquiterpenoids (C15) and diterpenoids (C20), respectively. Carotenoids (C40) such as astaxanthin are constructed by condensation of two molecules of GGPP
Paper: Enhancement of astaxanthin production in Xanthophyllomyces dendrorhous by efficient method for the complete deletion of genes. Keisuke Yamamoto, et al. Microb Cell Fact. 2016;15(1):155. PMC5022159, F2
Pathway figure: Astaxanthin biosynthesis and negative feedback regulation by ergosterol in X
